Caption: Schematic representation of violacein biosynthetic pathway.
Paper: Natural Pigments Production and Their Application in Food, Health and Other Industries. Eleonora Di Salvo, et al. Nutrients. 2023 Apr;15(8). PMC10144550, F8
Pathway figure: Violacein biosynthetic pathway
